Organism: Homo sapiens
Category: Metabolite Pathway / Drug Action

Compounds and other labels in the diagram:
Clofazimine

Pathway: Clofazimine Drug Metabolism Action Pathway (SMP0143282, PW144950)